Caulophylline
KEGG compound C10760
Also called: N-Methylcytisine

[Properties]
Formula: C12H16N2O
Exact mass: 204.1263
Mol weight: 204.27

[Classification]
Phytochemical compounds > Alkaloids > Alkaloids derived from lysine > Quinolizidine alkaloids

[Cross-references]
CAS: 486-86-2
PubChem: 12943
KNApSAcK: C00002216
NIKKAJI: J9.380G
